Nucleotide salvage

Organism: Homo sapiens
Source: Reactome R-HSA-8956321; GO: nucleotide salvage (GO:0043173)

Nucleosides and free bases generated by RNA and DNA breakdown are converted back to nucleotide monophosphates, allowing them to re-enter the pathways of nucleotide biosynthesis and interconversion. Under normal conditions, DNA turnover is limited and deoxyribonucleotide salvage operates at a correspondingly low level (Watts 1974).
Evidence (PubMed): 4620886

Parent pathway: Nucleotide metabolism
Child pathways:
- Purine salvage
- Pyrimidine salvage

Participating genes (sub-pathways included) (23): ADA, ADK, AMPD1, AMPD2, AMPD3, APRT, CDA, DCK, DGUOK, GMPR, GMPR2, HPRT1, MAPDA, PNP, PUDP, TK1, TK2, TYMP, UCK1, UCK2, UCKL1, UPP1, UPP2